DeoR family transcriptional regulator, deoxyribose operon repressor
KEGG ortholog K11534
Symbol: deoR

[Functional classification]
  KEGG Orthology (KO) > Brite Hierarchies > Protein families: genetic information processing > Transcription factors
  Transcription factors > Prokaryotic type > Helix-turn-helix > DeoR family

[Genes in model organisms]
  Escherichia coli K-12 MG1655: deoR

[Cross-references]
  COG: COG1349

[References]
  Valentin-Hansen P et al. The structure of tandem regulatory regions in the deo operon of Escherichia coli K12. EMBO J 1:317-22 (1982) PMID:16453417
